Calcium Independent Phospholipases in the Heart: Mediators of Cellular Signaling, Bioenergetics and Ischemia-induced Electrophysiologic Dysfunction
Calcium Independent Phospholipases in the Heart: Mediators of Cellular Signaling, Bioenergetics and Ischemia-induced Electrophysiologic Dysfunction. Ari Cedars, et al. J Cardiovasc Pharmacol. ;53(4):277-289. PMC2684941, F1

Cytosolic phospholipases A2 (cPLA2) and calcium-independent phospholipases A2 (iPLA2) hydrolyze both diacyl and plasmalogen phospholipids to form free fatty acids and lysophospholipids. Thus, these intracellular phospholipases mediate dual pathways of cellular activation through the release of arachidonic acid and the concomitant production of lysolipids from membrane phospholipids. Remarkably, iPLA2γ activity on diacyl phospholipids with arachidonic acid at the sn-2 position generates 2-arachidonoyl lysophospholipids that are unique branch point metabolites in myocardial signaling since they can be further processed through an additional bifurcating signaling pathway to generate either eicosanoids or endocannabinoids for cellular signaling functions.
